# Calcium channel, voltage-dependent, gamma subunit 2 (gene CACNG2, UniProt A0JNG9, BMDBP02759)

Organism: Bos taurus
Type: enzyme
General function: Involved in voltage-gated calcium channel activity
Specific function: Regulates the trafficking and gating properties of AMPA-selective glutamate receptors (AMPARs). Promotes their targeting to the cell membrane and synapses and modulates their gating properties by slowing their rates of activation, deactivation and desensitization. Does not show subunit-specific AMPA receptor regulation and regulates all AMPAR subunits. Thought to stabilize the calcium channel in an inactivated (closed) state.

## Associated metabolites
Calcium